# SAM regulon

Organism: Desulfovibrio vulgaris Hildenborough
Source: RegPrecise 3
Regulator type: RNA regulatory element
Size: 1 genes in 1 operons
Method: comparative genomics reconstruction; positions are relative to the first gene's start codon

Regulated operons:
- DVU1170. Element: TCACTCATGACGAGG... at -372 (score 45.8). Genes: DVU1170: Hypothetical protein.

Biological process: Methionine biosynthesis
Effector: S-adenosylmethionine
Regulator family: RF00162
Regulog: SAM - Desulfovibrionales
